# GPR37
Organism: Homo sapiens
Protein name: Prosaposin receptor GPR37

Ligands in cell-cell communication lists:
1. PSAP (Prosaposin): listed by Baccin 2019 (via LIANA), CellChatDB (via LIANA), CellChatDB v2, CellPhoneDB (via LIANA), CellPhoneDB v5, CellTalkDB, Cellinker (via LIANA), ConnectomeDB2025, EMBRACE (via LIANA), Guide to Pharmacology (via LIANA), ICELLNET v2, LIANA consensus, LRdb, NicheNet v1, NicheNet v2, OmniPath ligrecextra, Ramilowski 2015, connectomeDB2020, iTALK; PSAP signalling; secreted signaling; Signaling by Prosaposin; ligand-receptor; secreted ligand; literature supported; stimulation; PMID 23690594
2. (-)-Morphine: listed by MetaLinksDB; metabolite binding; score 382
3. 2-Arachidonyl Glycerol ether: listed by MetaLinksDB; metabolite binding; score 205
4. ADORA2A (Adenosine receptor A2a): listed by Cellinker (via LIANA)
5. ADRB2 (Beta-2 adrenergic receptor): listed by Cellinker (via LIANA)
6. Acetaldehyde: listed by MetaLinksDB; metabolite binding; score 322
7. Adenosine: listed by MetaLinksDB; metabolite binding; score 237
8. Alfentanil: listed by MetaLinksDB; metabolite binding; score 273
9. Amitriptyline: listed by MetaLinksDB; metabolite binding; score 286
10. Amoxapine: listed by MetaLinksDB; metabolite binding; score 214
11. Amphetamine: listed by MetaLinksDB; metabolite binding; score 328
12. Anandamide: listed by MetaLinksDB; metabolite binding; score 211
13. BGLAP (Osteocalcin): listed by ConnectomeDB2025; inferred from the human pair; PMID 34678058
14. Carvedilol: listed by MetaLinksDB; metabolite binding; score 274
15. Chlorpromazine: listed by MetaLinksDB; metabolite binding; score 267
16. Ciprofloxacin: listed by MetaLinksDB; metabolite binding; score 282
17. Clenbuterol: listed by MetaLinksDB; metabolite binding; score 276
18. Cyclohexylamine: listed by MetaLinksDB; metabolite binding; score 307
19. D-Mannose: listed by MetaLinksDB; metabolite binding; score 322
20. Desipramine: listed by MetaLinksDB; metabolite binding; score 280
21. Dopamine: listed by MetaLinksDB; metabolite binding; score 475
22. Glycine: listed by MetaLinksDB; metabolite binding; score 283
23. HTR4 (5-hydroxytryptamine receptor 4): listed by Cellinker (via LIANA)
24. Histamine: listed by MetaLinksDB; metabolite binding; score 374; metabolite activation
25. Norepinephrine: listed by MetaLinksDB; metabolite binding; score 341
26. Nortriptyline: listed by MetaLinksDB; metabolite binding; score 286
27. Oxymetazoline: listed by MetaLinksDB; metabolite binding; score 270
28. PA(16:0/16:0): listed by MetaLinksDB; metabolite binding; score 322
29. PE(16:0/16:0): listed by MetaLinksDB; metabolite binding; score 322
30. Palmitic acid: listed by MetaLinksDB; metabolite binding; score 467; metabolite activation
31. Polyoxyethylene 40 monostearate: listed by MetaLinksDB; metabolite binding; score 287
32. Prazosin: listed by MetaLinksDB; metabolite binding; score 366
33. Prostaglandin E1: listed by MetaLinksDB; metabolite binding; score 271
34. Prostaglandin E2: listed by MetaLinksDB; metabolite binding; score 309
35. Retinal: listed by MetaLinksDB; metabolite binding; score 322
36. Serotonin: listed by MetaLinksDB; metabolite binding; score 310
37. Tamsulosin: listed by MetaLinksDB; metabolite binding; score 325
38. Thioproperazine: listed by MetaLinksDB; metabolite binding; score 275
39. Thymidine: listed by MetaLinksDB; metabolite binding; score 205
40. Trazodone: listed by MetaLinksDB; metabolite binding; score 209
41. Trehalose: listed by MetaLinksDB; metabolite binding; score 322
42. Valsartan: listed by MetaLinksDB; metabolite binding; score 417; metabolite activation
43. beta-Ionone: listed by MetaLinksDB; metabolite binding; score 322